pegaspargase
Mus musculus, Comparative Toxicogenomics Database, MeSH C042705

Pegaspargase results in increased expression of protein:
- Atf3 (PMID 38582373)

Pegaspargase results in decreased expression of protein:
- Fgf21 (PMID 38582373)

Interactions in context:
- ATF3 protein affects the reaction [pegaspargase results in decreased expression of FGF21 protein] (PMID 38582373)
- GSK2656157 inhibits the reaction [pegaspargase promotes the reaction [ATF3 protein binds to FGF21 promoter]] (PMID 38582373)
- pegaspargase promotes the reaction [ATF3 protein binds to FGF21 promoter] (PMID 38582373)
- GSK2656157 inhibits the reaction [pegaspargase promotes the reaction [ATF4 protein binds to FGF21 promoter]] (PMID 38582373)
- pegaspargase promotes the reaction [ATF4 protein binds to FGF21 promoter] (PMID 38582373)
- GSK2656157 inhibits the reaction [pegaspargase results in decreased expression of FGF21 protein] (PMID 38582373)

Effects on cell and tissue processes:
- FGF21 protein inhibits the reaction [pegaspargase results in decreased cellular metabolic process], in Pancreas, Acinar Cells, Cell Line (PMID 38582373)
- GSK2656157 inhibits the reaction [pegaspargase results in decreased cellular metabolic process], in Pancreas, Acinar Cells, Cell Line (PMID 38582373)
- pegaspargase results in decreased cellular metabolic process, in Pancreas, Acinar Cells, Cell Line (PMID 38582373)
